O-Sinapoylglucarolactone (cpd02223) in ModelSEED biochemistry

formula C17H18O11, charge 0, mass 384.0; SMILES COc1cc(/C=C/C(=O)OC(=O)[C@H]2OC(=O)[C@H](O)[C@@H](O)[C@@H]2O)cc(OC)c1O; InChIKey UWTYNMLWDGHWKX-XAAJGCANSA-N

Synonyms: 3-(4-hydroxy-3,5-dimethoxy-phenyl)acrylic acid (3,4,5- trihydroxy-6-oxo-tetrahydropyran-2-yl)methyl ester

KEGG C03526; MetaCyc O-SINAPOYLGLUCAROLACTONE

Formed in:
- Gluconolactone + Sinapoyl-CoA => CoA + O-Sinapoylglucarolactone (rxn02723, EC 2.3.1.132)
- H+ + Sinapoyl-CoA + 1,5-glucarolactone <=> CoA + O-Sinapoylglucarolactone (rxn17455, EC 2.3.1.132)